Pathway: L-histidine biosynthesis
Organism: Staphylococcus aureus (strain Mu50 / ATCC 700699)

Class: Amino-acid biosynthesis

Sub-pathway: L-histidine from 5-phospho-alpha-D-ribose 1-diphosphate
Step 1 of 9: ATP phosphoribosyltransferase, gene hisG (SAV2679), UniProt P64348, EC 2.4.2.17
  1-(5-phospho-beta-D-ribosyl)-ATP + diphosphate = 5-phospho-alpha-D-ribose 1-diphosphate + ATP [RHEA:18473]
  Location: Cytoplasm
Step 1 of 9: ATP phosphoribosyltransferase regulatory subunit, gene hisZ (SAV2680), UniProt P64379
  Location: Cytoplasm
  Function: Required for the first step of histidine biosynthesis. May allow the feedback regulation of ATP phosphoribosyltransferase activity by histidine (By similarity).
Step 2 of 9: Histidine biosynthesis bifunctional protein HisIE, gene hisI (SAV2672), UniProt P64355, EC 3.5.4.19, 3.6.1.31
  1-(5-phospho-beta-D-ribosyl)-ATP + H2O = 1-(5-phospho-beta-D-ribosyl)-5'-AMP + diphosphate + H(+) [RHEA:22828]
  1-(5-phospho-beta-D-ribosyl)-5'-AMP + H2O = 1-(5-phospho-beta-D-ribosyl)-5-[(5-phospho-beta-D-ribosylamino)methylideneamino]imidazole-4-carboxamide [RHEA:20049]
  Location: Cytoplasm
Step 3 of 9: Histidine biosynthesis bifunctional protein HisIE, gene hisI (SAV2672), UniProt P64355, EC 3.5.4.19, 3.6.1.31
  1-(5-phospho-beta-D-ribosyl)-ATP + H2O = 1-(5-phospho-beta-D-ribosyl)-5'-AMP + diphosphate + H(+) [RHEA:22828]
  1-(5-phospho-beta-D-ribosyl)-5'-AMP + H2O = 1-(5-phospho-beta-D-ribosyl)-5-[(5-phospho-beta-D-ribosylamino)methylideneamino]imidazole-4-carboxamide [RHEA:20049]
  Location: Cytoplasm
Step 4 of 9: 1-(5-phosphoribosyl)-5-[(5-phosphoribosylamino)methylideneamino] imidazole-4-carboxamide isomerase, gene hisA (SAV2674), UniProt P64359, EC 5.3.1.16
  1-(5-phospho-beta-D-ribosyl)-5-[(5-phospho-beta-D-ribosylamino)methylideneamino]imidazole-4-carboxamide = 5-[(5-phospho-1-deoxy-D-ribulos-1-ylimino)methylamino]-1-(5-phospho-beta-D-ribosyl)imidazole-4-carboxamide [RHEA:15469]
  Location: Cytoplasm
Step 5 of 9: Imidazole glycerol phosphate synthase subunit HisF, gene hisF (SAV2673), UniProt P64361, EC 4.3.2.10
  5-[(5-phospho-1-deoxy-D-ribulos-1-ylimino)methylamino]-1-(5-phospho-beta-D-ribosyl)imidazole-4-carboxamide + L-glutamine = D-erythro-1-(imidazol-4-yl)glycerol 3-phosphate + 5-amino-1-(5-phospho-beta-D-ribosyl)imidazole-4-carboxamide + L-glutamate + H(+) [RHEA:24793]
  Location: Cytoplasm
Step 5 of 9: Imidazole glycerol phosphate synthase subunit HisH, gene hisH (SAV2675), UniProt P64363, EC 4.3.2.10, 3.5.1.2
  5-[(5-phospho-1-deoxy-D-ribulos-1-ylimino)methylamino]-1-(5-phospho-beta-D-ribosyl)imidazole-4-carboxamide + L-glutamine = D-erythro-1-(imidazol-4-yl)glycerol 3-phosphate + 5-amino-1-(5-phospho-beta-D-ribosyl)imidazole-4-carboxamide + L-glutamate + H(+) [RHEA:24793]
  L-glutamine + H2O = L-glutamate + NH4(+) [RHEA:15889]
  Location: Cytoplasm
  Function: IGPS catalyzes the conversion of PRFAR and glutamine to IGP, AICAR and glutamate. The HisH subunit catalyzes the hydrolysis of glutamine to glutamate and ammonia as part of the synthesis of IGP and AICAR. The resulting ammonia molecule is channeled to the active site of HisF.
  Evidence for the pathway: by sequence model
Step 6 of 9: Imidazoleglycerol-phosphate dehydratase, gene hisB (SAV2676), UniProt P64372, EC 4.2.1.19
  D-erythro-1-(imidazol-4-yl)glycerol 3-phosphate = 3-(imidazol-4-yl)-2-oxopropyl phosphate + H2O [RHEA:11040]
  Location: Cytoplasm
  Evidence for the pathway: by sequence model
Step 7 of 9: Histidinol-phosphate aminotransferase, gene hisC (SAV0724), UniProt P67724, EC 2.6.1.9
  L-histidinol phosphate + 2-oxoglutarate = 3-(imidazol-4-yl)-2-oxopropyl phosphate + L-glutamate [RHEA:23744]
  Cofactors: pyridoxal 5'-phosphate
  Evidence for the pathway: by sequence model
Step 9 of 9: Histidinol dehydrogenase, gene hisD (SAV2678), UniProt P63952, EC 1.1.1.23
  L-histidinol + 2 NAD(+) + H2O = L-histidine + 2 NADH + 3 H(+) [RHEA:20641]
  Cofactors: Zn(2+)
  Evidence for the pathway: by sequence model
